Signalling family: CD39 signalling
Organism: Homo sapiens
Source: CellChatDB v2

Ligand -> receptor pairs (+ joins subunits):
ENTPD1 -> ADORA1 (cell-cell contact; PMID 21677139)
ENTPD1 -> ADORA2A (cell-cell contact; PMID 21677139)
ENTPD1 -> ADORA2B (cell-cell contact; PMID 21677139)
ENTPD1 -> TMIGD3 (cell-cell contact; PMID 21677139)
ADORA3 -> ENTPD1 (cell-cell contact)

Ligand-side genes: ADORA3 (Adenosine receptor A3); ENTPD1 (Ectonucleoside triphosphate diphosphohydrolase 1)
Receptor genes: ADORA1 (Adenosine receptor A1); ADORA2A (Adenosine receptor A2a); ADORA2B (Adenosine receptor A2b); ENTPD1 (Ectonucleoside triphosphate diphosphohydrolase 1); TMIGD3 (Transmembrane domain-containing protein TMIGD3)